Reaction: 3 oxo 6Z dodedecenyl CoA + CoA = acetyl-CoA + cis-dec-4-enoyl-CoA
Not balanced or not checked.

The same reaction in each source database:
- BiGG: Acetyl-CoA + 4 cis decenoyl CoA = Coenzyme A + 3 oxo  6Z  dodedecenyl CoA

Names: Acetyl CoA C acyltransferase 4 cis decenoyl CoA

Source identifiers: BiGG KAT32
MetaNetX MNXR159073
